fenvalerate
Homo sapiens, Comparative Toxicogenomics Database, MeSH C017690

Fenvalerate results in increased expression of mRNA:
- CYP2A6, CYP2B6, CYP2C19, CYP2C8, CYP2C9, NR1I3 (PMID 22310298)
- CNST, ID2, TBX3 (PMID 23397585)
- CDK2 (PMID 22850687)
- COL1A1 (PMID 20230880)
- CYP3A4 (PMID 19249324)
- ESR1 (PMID 24388911)
- TFF1 (PMID 10064545)
- WNT10B (PMID 12437293)

Fenvalerate results in decreased expression of mRNA:
- GRIN1, LPO, MTOR, OLIG2, SHANK2 (PMID 34748853)
- CCL2, GULP1, ITGB5 (PMID 23397585)
- CDKN1B (PMID 22850687)

Fenvalerate results in decreased activity of protein:
- CYP2B6, CYP2E1, CYP3A4 (PMID 22634058)
- ABCB1 (PMID 21783720)
- AR (PMID 20410157)
- CYP2D6 (PMID 20183062)

Fenvalerate results in increased activity of protein:
- CYP1A2, CYP2B6, CYP3A4 (PMID 22310298)
- ESR1 (PMID 15064155)
- NR1I2 (PMID 15548381)
- RXRA (PMID 20143881)

Fenvalerate binds to protein:
- BRCA1, CDK2, RXRG, SHBG (PMID 32278787)

Fenvalerate results in increased phosphorylation of protein:
- AKT1, MAPK1, MAPK3 (PMID 28949029)

Fenvalerate results in increased expression of protein:
- CYP2B6, CYP3A4 (PMID 15548381)

Fenvalerate affects the expression of protein:
- C3 (PMID 21557984)

Fenvalerate results in decreased expression of protein:
- CDKN1B (PMID 22850687)

Fenvalerate results in increased activity of protein polymorphism:
- NR1I2 (PMID 19249324)

Interactions in context:
- fenvalerate inhibits the reaction [ABCB1 protein results in increased transport of calcein AM] (PMID 21783720)
- [[Cadmium Chloride results in increased abundance of Cadmium] which co-treated with fenvalerate] results in increased phosphorylation of AKT1 protein (PMID 28949029)
- fenvalerate inhibits the reaction [Aldosterone results in increased expression of ALPL mRNA] (PMID 29149346)
- fenvalerate inhibits the reaction [Progesterone results in increased activity of ALPL protein] (PMID 16326432)
- [Dihydrotestosterone co-treated with fenvalerate] results in decreased expression of AR mRNA (PMID 16857237)
- Dihydrotestosterone inhibits the reaction [fenvalerate results in increased activity of AR protein] (PMID 15064155)
- fenvalerate inhibits the reaction [Dihydrotestosterone binds to and results in increased activity of AR protein] (PMID 16125883)
- [[Cadmium Chloride results in increased abundance of Cadmium] which co-treated with fenvalerate] results in increased expression of BCL2 protein (PMID 28949029)
- [[Cadmium Chloride results in increased abundance of Cadmium] which co-treated with fenvalerate] results in increased expression of BCL2L1 protein (PMID 28949029)
- [[Cadmium Chloride results in increased abundance of Cadmium] which co-treated with fenvalerate] results in decreased expression of BID protein (PMID 28949029)
- fenvalerate affects the expression of and results in increased activity of C3 protein (PMID 21557984)
- 2-(4-morpholinyl)-8-phenyl-4H-1-benzopyran-4-one inhibits the reaction [fenvalerate inhibits the reaction [[Cadmium Chloride results in increased abundance of Cadmium] which results in increased cleavage of CASP3 protein]] (PMID 28949029)
- fenvalerate inhibits the reaction [[Cadmium Chloride results in increased abundance of Cadmium] which results in increased cleavage of CASP3 protein] (PMID 28949029)
- [U 0126 co-treated with 2-(4-morpholinyl)-8-phenyl-4H-1-benzopyran-4-one] inhibits the reaction [fenvalerate inhibits the reaction [[Cadmium Chloride results in increased abundance of Cadmium] which results in increased cleavage of CASP3 protein]] (PMID 28949029)
- U 0126 promotes the reaction [fenvalerate inhibits the reaction [[Cadmium Chloride results in increased abundance of Cadmium] which results in increased cleavage of CASP3 protein]] (PMID 28949029)
- CDKN1B protein inhibits the reaction [fenvalerate results in increased expression of CDK2 mRNA] (PMID 22850687)
- CDKN1B protein results in decreased susceptibility to fenvalerate (PMID 22850687)
- CES1 protein results in increased metabolism of fenvalerate (PMID 19249324)
- fenvalerate inhibits the reaction [CYP2B6 protein results in increased hydroxylation of Bupropion] (PMID 22634058)
- fenvalerate inhibits the reaction [CYP2E1 protein results in increased hydroxylation of Chlorzoxazone] (PMID 22634058)
- Dexamethasone promotes the reaction [fenvalerate results in increased expression of CYP3A4 mRNA] (PMID 20599767)
- fenvalerate promotes the reaction [Dexamethasone results in increased expression of CYP3A4 mRNA] (PMID 20599767)
- fenvalerate binds to and results in increased activity of ESR1 protein (PMID 16626760)
- fenvalerate binds to and results in increased activity of ESR2 protein (PMID 16626760)
- [[Cadmium Chloride results in increased abundance of Cadmium] which co-treated with fenvalerate] results in increased phosphorylation of MAPK1 protein (PMID 28949029)
- [[Cadmium Chloride results in increased abundance of Cadmium] which co-treated with fenvalerate] results in increased phosphorylation of MAPK3 protein (PMID 28949029)
- fenvalerate inhibits the reaction [[Cadmium Chloride results in increased abundance of Cadmium] which results in increased phosphorylation of MAPK8 protein] (PMID 28949029)
- [[Cadmium Chloride results in increased abundance of Cadmium] which co-treated with fenvalerate] results in increased expression of MCL1 protein (PMID 28949029)
- fenvalerate inhibits the reaction [pregna-4,17-diene-3,16-dione results in decreased activity of NR1H4 protein] (PMID 25257666)
- fenvalerate binds to and results in increased activity of NR1I2 protein (PMID 16054614, 21115097)
- fenvalerate inhibits the reaction [Aldosterone results in increased activity of NR3C2 protein] (PMID 29149346)
- fenvalerate inhibits the reaction [Progesterone results in increased expression of PGR protein] (PMID 16326432)
- fenvalerate inhibits the reaction [[Cadmium Chloride results in increased abundance of Cadmium] which results in increased expression of PMAIP1 protein] (PMID 28949029)
- [[Cadmium Chloride results in increased abundance of Cadmium] which co-treated with fenvalerate] results in increased expression of XIAP protein (PMID 28949029)

Effects on cell and tissue processes:
- fenvalerate inhibits the reaction [[Cadmium Chloride results in increased abundance of Cadmium] which results in increased apoptotic process], in U937 Cells (PMID 28949029)
- fenvalerate inhibits the reaction [Progesterone results in increased cell population proliferation], in Breast, Epithelial Cells, Cell Line, Tumor (PMID 16326432)
- fenvalerate affects cellular calcium ion homeostasis, in Neurons, Cell Line, Tumor (PMID 34748853)
- [fenvalerate affects cellular calcium ion homeostasis] which results in increased abundance of Calcium, in Neurons, Cell Line, Tumor (PMID 34748853)
- fenvalerate inhibits the reaction [[Cadmium Chloride results in increased abundance of Cadmium] which results in decreased cellular metabolic process], in U937 Cells (PMID 28949029)
- fenvalerate results in decreased cellular metabolic process, in Neurons, Cell Line, Tumor (PMID 34748853)
- fenvalerate results in increased cellular response to xenobiotic stimulus, in COS Cells (PMID 26921727)
- fenvalerate inhibits the reaction [Aldosterone results in increased mineralocorticoid receptor signaling pathway], in Muscle, Smooth, Vascular, Cells, Cultured (PMID 29149346)
- fenvalerate inhibits the reaction [[Cadmium Chloride results in increased abundance of Cadmium] which results in increased necrotic cell death], in U937 Cells (PMID 28949029)
- fenvalerate inhibits the reaction [[Cadmium Chloride results in increased abundance of Cadmium] which results in decreased nucleus organization], in U937 Cells, Cell Nucleus (PMID 28949029)
- fenvalerate results in increased positive regulation of intracellular estrogen receptor signaling pathway, in Mammary Glands, Human, Cell Line (PMID 25449125)
- fenvalerate results in increased positive regulation of transcription from RNA polymerase II promoter involved in cellular response to chemical stimulus, in COS Cells (PMID 26921727)
- fenvalerate affects reactive oxygen species metabolic process, in Neurons, Cell Line, Tumor (PMID 34748853)
- [fenvalerate affects reactive oxygen species metabolic process] which results in increased abundance of Reactive Oxygen Species, in Neurons, Cell Line, Tumor (PMID 34748853)
